Pathway figure: Functional Implications of the Dynamic Regulation of EpCAM during Epithelial-to-Mesenchymal Transition
Paper: Functional Implications of the Dynamic Regulation of EpCAM during Epithelial-to-Mesenchymal Transition. Taylor C. Brown, et al. Biomolecules. 2021 Jul;11(7):956. PMC8301972, F2
Candidate Homo sapiens genes, from OCR of the figure and alias matching: EPCAM, SNAI2, SNAI1, TWIST1, ZEB1

Caption: The regulation of EpCAM during EMT occurs through a double-negative feedback loop. In epithelial cells (left panel), EpCAM forms homophilic adhesions and promotes epithelial homeostasis. EpCAM can also inhibit ERK signaling (a potent mediator of EMT) and its gene targets, including SNAI2, EGR1, FOS, JUN, ATF3, and others. In mesenchymal cells (right panel), ERK pathway signaling silences EpCAM expression. ERK2 binds the EpCAM promoter at an ERK2-binding consensus sequence and directly inhibits EpCAM gene expression. ERK2 also induces EMT transcription factors, including SNAI2, that in turn also inhibit EpCAM transcription.
